Organisms with evidence: Lupinus albus, Lupinus polyphyllus
Source: MetaCyc

Reactions in order:
1. L-lysine + H+ => cadaverine + CO2 (EC 4.1.1.18)
   enzyme: L-lysine decarboxylase, gene not recorded; cofactors: pyridoxal 5'-phosphate; activated by Fe2+
   enzyme: L-lysine decarboxylase [Selenomonas ruminantium], encoded by ldc (O50657); inhibited by DL -α-difluoromethyllysine (competitive), difluoromethylornithine (competitive)
   enzyme: lysine decarboxylase [Escherichia coli], encoded by ldcC (b0186); cofactors: pyridoxal 5'-phosphate; inhibited by pppGpp, ppGpp, putrescine, spermidine; located in cytosol
   enzyme: L-lysine decarboxylase [Aliivibrio salmonicida], encoded by bibA (B6EP92)
   enzyme: L-lysine decarboxylase, gene not recorded
   enzyme: L-lysine decarboxylase [Streptomyces coelicolor], encoded by desA (Q9L072); cofactors: pyridoxal 5'-phosphate
   enzyme: L-lysine decarboxylase, gene not recorded; cofactors: pyridoxal 5'-phosphate
   enzyme: lysine decarboxylase [Escherichia coli], encoded by cadA (b4131); cofactors: pyridoxal 5'-phosphate; inhibited by ppGpp, 6-aminohexanoate (competitive); located in cytosol
   enzyme: lysine decarboxylase [Streptomyces pilosus], encoded by desA
2. 3 cadaverine + 4 pyruvate => H+ + 17-oxosparteine + 4 L-alanine + 3 H2O
   enzyme: 17-oxosparteine synthase, gene not recorded
3. 17-oxosparteine => lupanine
   no enzyme is linked to this step in the database
4. lupanine => 13-hydroxylupanine
   no enzyme is linked to this step in the database
5. (E)-2-methylcrotonoyl-CoA + 13-hydroxylupanine => 13-[(E)-2-methylcrotonoyl]oxylupanine + coenzyme A (EC 2.3.1.93)
   enzyme: 13-hydroxylupanine O-tigloyltransferase, gene not recorded
   enzyme: 13-hydroxylupanine O-tigloyltransferase, gene not recorded; inhibited by a ubiquinone + succinate [in] <=> an ubiquinol + fumarate [in] (competitive), p-chloromercuriphenylsulfonate, diethylpyrocarbonate, lupanine, p-chloromercuribenzoate, N-ethylmaleimide
   enzyme: 13-hydroxylupanine O-tigloyltransferase [Lupinus albus], encoded by AB181292

Genes (6): ldc, ldcC, bibA, desA, cadA, AB181292

This is the pathway lupanine biosynthesis

Identifier: PWY-5468
Pathway class: Quinolizidine Alkaloid Biosynthesis
Expected taxonomic range: Fabaceae
Expected taxonomic range: Fabaceae
References: PMID 7389917, 8195240, 16662483

Summary:
Lupanine is a tetracyclic quinolizidine alkaloid. Quinolizidine alkaloids are mainly distributed in the family Leguminosae. In some leguminous species, the final products of their biosynthesis as well as the storage forms are the ester alkaloids, usually as the esters of acetic acid, tiglic acid, p-coumaric acid, and ferulic acid. The tigloyl esters of quinolizidine alkaloids are found as the major forms among ester alkaloids in some Lupinus plants including L. termis, L. albus, and L. polyphyllus. Quinolizidine alkaloids were shown to have inhibitory activities against insects.

The pathway occurs in the chloroplast [PMID 7389917, 16662483].
